Type: protein
Organism: Homo sapiens

Curated causal relations that act on it:
1. FZR1 (Fizzy-related protein homolog) destabilizes [this protein] by binding.
  Evidence (PMID 11741538; Homo sapiens, HEK-293 cell): We demonstrate that the anaphase-promoting complex (APC) is a ubiquitin ligase required for the destruction of SnoN and that the APC pathway is regulated by TGF-beta. The destruction box of SnoN is required for its degradation in response to TGF-beta signaling. Furthermore, the APC activator CDH1 and Smad3 synergistically regulate SnoN degradation. Under these circumstances, CDH1 forms a quaternary complex with SnoN, Smad3, and APC.
2. APC-c (complex: CDC27, CDC16, CDC26, ANAPC13, ANAPC1, ANAPC11, CDC23, ANAPC7, ANAPC5, ANAPC4, ANAPC2, ANAPC10) destabilizes [this protein] by polyubiquitination.
  Evidence (PMID 11741538; Homo sapiens, HEK-293 cell): We demonstrate that the anaphase-promoting complex (APC) is a ubiquitin ligase required for the destruction of SnoN and that the APC pathway is regulated by TGF-beta. The destruction box of SnoN is required for its degradation in response to TGF-beta signaling. Furthermore, the APC activator CDH1 and Smad3 synergistically regulate SnoN degradation. Under these circumstances, CDH1 forms a quaternary complex with SnoN, Smad3, and APC.
3. RNF111 (E3 ubiquitin-protein ligase Arkadia) destabilizes [this protein] by polyubiquitination.
  Evidence (PMID 23530057; Homo sapiens, HEK-293 cell): Upon TGF-β induction, interaction of Arkadia with phosphorylated Smad2 triggers degradation of SnoN, whereas upon arsenic treatment, interaction of Arkadia with poly-SUMO in PML nuclear bodies induces degradation of polysumoylated PML together with RNF4.
4. RNF111 (E3 ubiquitin-protein ligase Arkadia) down-regulates [this protein] by ubiquitination.
  Evidence (PMID 17591695; Homo sapiens): Arkadia interacts with snon and induces its ubiquitination irrespective of tgf-beta/activin signaling, but snon is efficiently degraded only when it forms a complex with both arkadia and phosphorylated smad2 or smad3
5. SMURF (protein family: SMURF2, SMURF1) down-regulates the activity of [this protein] by ubiquitination.
  Evidence (PMID 11389444; Homo sapiens, HEK-293T cell, Mv1Lu cell): Tgf-beta also induces the association of smurf2 with the transcriptional co-repressor snon and we show that smad2 can function to mediate this interaction. This allows smurf2 hect domain to target snon for ubiquitin-mediated degradation by the proteasome.
6. SMURF2 (E3 ubiquitin-protein ligase SMURF2) down-regulates the activity of [this protein] by ubiquitination.
  Evidence (PMID 11389444; Homo sapiens, HEK-293T cell, Mv1Lu cell): Tgf-beta also induces the association of smurf2 with the transcriptional co-repressor snon and we show that smad2 can function to mediate this interaction. This allows smurf2 hect domain to target snon for ubiquitin-mediated degradation by the proteasome.

Regulated entity: SKIL
Identifier: P12757
Protein name: Ski-like protein